Organism: Latilactobacillus sakei subsp. sakei (strain 23K) (Lactobacillus sakei subsp. sakei)

Sub-pathway: chorismate from D-erythrose 4-phosphate and phosphoenolpyruvate
Step 2 of 7: 3-dehydroquinate synthase, gene aroB (LCA_0894), UniProt Q38X86, EC 4.2.3.4
  7-phospho-2-dehydro-3-deoxy-D-arabino-heptonate = 3-dehydroquinate + phosphate [RHEA:21968]
  Cofactors: Co(2+), Zn(2+), NAD(+)
  Location: Cytoplasm
  Evidence for the pathway: by sequence model
Step 3 of 7: 3-dehydroquinate dehydratase, gene aroD (LCA_0889), UniProt Q38X91, EC 4.2.1.10
  3-dehydroquinate = 3-dehydroshikimate + H2O [RHEA:21096]
  Evidence for the pathway: by sequence model
Step 4 of 7: Shikimate dehydrogenase (NADP(+)), gene aroE (LCA_0892), UniProt Q38X88, EC 1.1.1.25
  shikimate + NADP(+) = 3-dehydroshikimate + NADPH + H(+) [RHEA:17737]
  Function: Involved in the biosynthesis of the chorismate, which leads to the biosynthesis of aromatic amino acids. Catalyzes the reversible NADPH linked reduction of 3-dehydroshikimate (DHSA) to yield shikimate (SA).
  Evidence for the pathway: by sequence model

Pathway: chorismate biosynthesis (metabolic intermediate biosynthesis) in Latilactobacillus sakei subsp. sakei (strain 23K) (Lactobacillus sakei subsp. sakei).
